Data on one enzyme class from the literature (BRENDA)

Natural substrates and products:
- AurH is a unique cytochrome P450 monooxygenase catalyzing the stepwise formation of a homochiral oxygen heterocycle, a key structural and pharmacophoric component of the antibiotic aureothin. The enzymatic reaction involves a tandem oxygenation process including a regio- and stereospecific hydroxylation, followed by heterocyclization, overview; Streptomyces thioluteus [Zocher 2011]

Substrates and products:
- AurH catalyzes an unprecedented tandem oxygenation process. First, AurH catalyzes an asymmetric hydroxylation of deoxyaureothin, yielding (7R)-7-hydroxydeoxyaureothin as an intermediate, thus setting the absolute configuration of the final product. Second, AurH mediates another C-O bond formation that leads to O-heterocyclization. Structure-function relationship analysis by computational docking, site-directed mutagenesis, and chemical analyses, overview; Streptomyces thioluteus [Zocher 2011]
- the formation of the heterocycle is catalyzed by a single enzyme both in vivo and in vitro. The reaction is a sequential hydroxylation-heterocyclization sequence. The methylene position adjacent to the pyrone ring (C7) is attacked first, which defines the absolute configuration of the resulting heterocycle. The second allylic position (C9a) is then oxygenated by the adjacent hydroxymethyl group; Streptomyces thioluteus [Richter 2008]
- (7R)-7-hydroxyluteothin + O2 + 2 reduced ferredoxin [iron-sulfur] cluster + 2 H+ -> aureothin + 2 H2O + 2 oxidized ferredoxin [iron-sulfur] cluster; Streptomyces thioluteus [Richter 2008]
- deoxyneoaureothin + 2 O2 + 4 reduced ferredoxin [iron-sulfur] cluster + 4 H+ -> neoaureothin + 3 H2O + 4 oxidized ferredoxin [iron-sulfur] cluster; Streptomyces orinoci, Streptomyces orinoci HKI-0260 [Henrot 2012]
- luteothin + 2 O2 + 4 reduced ferredoxin [iron-sulfur] cluster + 4 H+ -> aureothin + 3 H2O + 4 oxidized ferredoxin [iron-sulfur] cluster; Streptomyces thioluteus [Richter 2008]
- luteothin + 2 O2 + 4 reduced ferredoxin [iron-sulfur] cluster + 4 H+ -> aureothin + 3 H2O + 4 oxidized ferredoxin [iron-sulfur] cluster (luteothin i.e. deoxyaureothin); Streptomyces thioluteus [He 2004]
- luteothin + O2 + 2 reduced ferredoxin [iron-sulfur] cluster + 2 H+ -> (7R)-7-hydroxyluteothin + H2O + 2 oxidized ferredoxin [iron-sulfur] cluster; Streptomyces thioluteus [Richter 2008]

Cofactors:
- cytochrome P450; Streptomyces thioluteus [Richter 2008]
- heme; Streptomyces thioluteus [Zocher 2011]

Metals and ions:
- Fe2+ (heme protein); Streptomyces thioluteus [Zocher 2011]

Inhibitors (-):
- Ancymidol (a P450 inhibitor, that induces conformational changes at the active site. It is primarily bound through the interaction of the pyrimidine ring system to the heme iron and to the conserved residue T247. Other interactions to the inhibitor are mediated by loose and hydrophobic contacts, mainly to residues F89, A243, L175, L290, T295); Streptomyces thioluteus [Zocher 2011]

Function:
- physiological function (AurH is a unique cytochrome P450 monooxygenase catalyzing the stepwise formation of a homochiral oxygen heterocycle, a key structural and pharmacophoric component of the antibiotic aureothin); Streptomyces thioluteus [Zocher 2011]
- physiological function (knockout of AurH in the aureothin biosynthesis gene cluster leads to accumulation of luteothin. AurH catalyzes the formation of the homochiral furan ring of aureothin, which constitutes the last step in the biosynthetic pathway); Streptomyces thioluteus [He 2004]

Variants:
- modification of the chemo- and regioselectivity of AurH by site-directed mutagenesis, yielding mutants that catalyze the regioselective six-electron transfer of a nonactivated methyl group to a carboxylic acid via hydroxyl and aldehyde intermediates, overview; Streptomyces thioluteus [Zocher 2011]

Subunits:
- overall three-dimensional architecture of AurH and structure comparison, structure-function relationship analysis by computational docking, site-directed mutagenesis, and chemical analyses, overview; Streptomyces thioluteus [Zocher 2011]

Crystal structure:
- four crystal structures of AurH variants in different conformational states and in complex with the P450 inhibitor ancymidol, X-ray diffraction structure determination and analysis at 1.54 A resolution; Streptomyces thioluteus [Zocher 2011]

Cloning:
- expression in Escherichia coli; Streptomyces thioluteus [Richter 2008]
- expression in Streptomyces lividans; Streptomyces thioluteus [He 2004]

Enzyme: EC 1.14.15.37: luteothin monooxygenase.
MetaCyc pathways: aureothin biosynthesis; spectinabilin biosynthesis
Protein:
- AB0L16_09440 (B4ER94); Streptomyces orinoci, Streptomyces orinoci HKI-0260 [Henrot 2012]
- aurH (Q70KH6); Streptomyces thioluteus [Zocher 2011, Richter 2008, He 2004]
Names used:
- the enzyme belongs to the CYP151A group; Streptomyces thioluteus [Zocher 2011]
- AurH; Streptomyces thioluteus [Zocher 2011, Richter 2008]
- multifunctional cytochrome P450 monooxygenase; Streptomyces thioluteus [Zocher 2011]
- NorH; Streptomyces orinoci [Henrot 2012]

References:
[Zocher 2011] Zocher, G.; Richter, M.; Mueller, U.; Hertweck, C. Structural fine-tuning of a multifunctional cytochrome P450 monooxygenase (2011), J. Am. Chem. Soc., 133, 2292-2302.
[Richter 2008] Richter, M.; Traitcheva, N.; Knuepfer, U.; Hertweck, C. Sequential asymmetric polyketide heterocyclization catalyzed by a single cytochrome p450 monooxygenase (AurH) (2008), Angew. Chem. Int. Ed. Engl., 47, 8872-8875 .
[Henrot 2012] Henrot, M.; Richter, M.; Maddaluno, J.; Hertweck, C.; De Paolis, M. Convergent asymmetric synthesis of (+)-aureothin employing an oxygenase-mediated resolution step (2012), Angew. Chem. Int. Ed. Engl., 51, 9587-9591 .
[He 2004] He, J.; Mueller, M.; Hertweck, C. Formation of the aureothin tetrahydrofuran ring by a bifunctional cytochrome p450 monooxygenase (2004), J. Am. Chem. Soc., 126, 16742-16743 .